Isoxicam Drug Metabolism (SMP0130941)

Organism: Homo sapiens
Category: Metabolite Pathway / Metabolic

Proteins
Solute carrier organic anion transporter family member 1B1 (SLCO1B1, Q9Y6L6)

Compounds and other labels in the diagram
Liver

Summary
Isoxicam is a drug that is not metabolized by the human body as determined by current research and biotransformer analysis. Isoxicam passes through the liver and is then excreted from the body mainly through the kidney.

References
PMID 29126136, PMID 10358072, PMID 10601278, PMID 10644574